Chromatin and the genome integrity network
Chromatin and the genome integrity network. Manolis Papamichos-Chronakis, et al. Nat Rev Genet. ;14(1):62-75. PMC3731064, F2

Following its formation, a double-strand break (DSB) is initially bound by the yeast Mre11–Rad50–Xrs2 (MRX) or human MRE11–RAD50–NBS1 (MRN) complex. If a DSB is formed in the G1 phase of the cell cycle, the DSB is preferentially repaired by the non-homologous end-joining (NHEJ) pathway (left panel). In this case, binding of the Ku heterodimer (Ku70–Ku80) prevents extensive nucleolytic processing of the DSB and promotes subsequent ligation of the DSB by the Dnl4–Lif1–Nej1 complex in budding yeast and the LIG4–XRCC4 factors in mammals. If a DSB is formed in the S or G2 cell cycle phase, the homologous recombination repair pathway predominates (right panel). Key steps for successful repair by homologous recombination include: nucleolytic processing of the 5′ ends of the dsDNA ends into 3′ single-stranded tails by the initial action of the yeast MRX complex and Sae2 enzyme (known as RBBP8 or CTIP in mammals); extensive processing by either the exodeoxyribonuclease 1 (Exo1) or the Dna2–Sgs1 DNA-end-processing enzymes (the human Bloom’s syndrome protein (BLM) helicase is the homologue of yeast Sgs1); assembly of a recombination protein A (RPA)–ssDNA filament that is subsequently converted into a Rad51–ssDNA filament; completion of a successful homology search and formation of heteroduplex DNA; DNA synthesis that uses the 3′ end of the broken DNA, resolution of the heteroduplex or a double-sided Holliday junction; and, finally, ligation of the ssDNA nicks and termination of the process. Note that formation of the RPA–ssDNA filament is also essential for activation of the DNA damage cell cycle checkpoint. For a recent Review, see REF. . Protein or complex names given in brackets in the figure are the human homologues.

Text mining of the figure suggests these Homo sapiens genes: RBBP8, DNA2, EXO1, BLM
